Pathway figure: PCET system of tyrosine
Paper: Tyrosine‐Rich Peptides as a Platform for Assembly and Material Synthesis. Jaehun Lee, et al. Adv Sci (Weinh). 2019 Feb 20;6(4):1801255. PMC6382316, F2

Caption: PCET system of tyrosine. a) Thermodynamic cycle of PCET for tyrosine radical formation. The vertical and horizontal pathways show stepwise ETPT and PTET mechanisms, while the diagonal pathway shows concerted proton and electron transfer directly from TyrOH to TyrO*. The CPET pathway avoids charged intermediates, which are advantageous in low dielectric media such as the interior of proteins. b) A conceptual reaction coordinate diagram for the PCET process. The CPET designated by the red line has a single transition state, while the PTET and ETPT processes designated in blue line have multiple transition states and high‐energy intermediate.
